GHRL mutation
KEGG variant 51738v1, Homo sapiens
Type: Loss of function
Gene: GHRL  appetite-regulating hormone isoform 1 preproprotein

Variations
  mutations; OmimVar: 605353

Networks
  GHRH-GH-IGF signaling (nt06324)

Diseases
  Genetic obesity (H02106)

References
  Hinney A et al. Ghrelin gene: identification of missense variants and a frameshift mutation in extremely obese children and adolescents and healthy normal weight students. J Clin Endocrinol Metab 87:2716 (2002) doi:10.1210/jcem.87.6.8672
